2,2'-(1-Phenyl-1H-1,2,4-triazole-3,5-diyl)bis-phenol
KEGG compound C11569

Properties:
Formula: C20H15N3O2
Exact mass: 329.1164
Mol weight: 329.352

Cross-references:
PubChem: 13734
ChEBI: 855
NIKKAJI: J1.679.150D
